# (GlcNAc)4 (Man)3
KEGG glycan G11396

Properties
  Mass: 1317.2
  Composition: (GlcNAc)4 (Man)3

Cross-references
  GlyTouCan: G44151FI
  JCGGDB: JCGG-STR015543

References
  Zhen Y et al. Characterization of glycosylation sites of the epidermal growth factor receptor. Biochemistry 42:5478-92 (2003) PMID:12731890
